Left side:
- an N(4)-{alpha-Neu5Ac-(2->6)-beta-D-Gal-(1->4)-beta-D-GlcNAc-(1->2)-alpha-D-Man-(1->3)-[beta-D-GlcNAc-(1->4)]-[beta-D-Gal-(1->4)-beta-D-GlcNAc-(1->2)-alpha-D-Man-(1->6)]-beta-D-Man-(1->4)-beta-D-GlcNAc-(1->4)-[alpha-L-Fuc-(1->6)]-beta-D-GlcNAc}-L-asparaginyl-[protein]: GENERIC:20289; reactive part an N(4)-{alpha-Neu5Ac-(2->6)-beta-D-Gal-(1->4)-beta-D-GlcNAc-(1->2)-alpha-D-Man-(1->3)-[beta-D-GlcNAc-(1->4)]-[beta-D-Gal-(1->4)-beta-D-GlcNAc-(1->2)-alpha-D-Man-(1->6)]-beta-D-Man-(1->4)-beta-D-GlcNAc-(1->4)-[alpha-L-Fuc-(1->6)]-beta-D-GlcNAc}-L-Asn residue (CHEBI:233503)
- CMP-N-acetyl-beta-neuraminate [CMP-N-acetyl-β-neuraminate(2−)]: CHEBI:57812; formula C20H29N4O16P, charge -2; SMILES CC(=O)N[C@H]1[C@H]([C@H](O)[C@H](O)CO)O[C@](OP(=O)([O-])OC[C@H]2O[C@@H](n3ccc(N)nc3=O)[C@H](O)[C@@H]2O)(C(=O)[O-])C[C@@H]1O
Right side:
- an N(4)-{alpha-Neu5Ac-(2->6)-beta-D-Gal-(1->4)-beta-D-GlcNAc-(1->2)-alpha-D-Man-(1->3)-[beta-D-GlcNAc-(1->4)]-[alpha-Neu5Ac-(2->6)-beta-D-Gal-(1->4)-beta-D-GlcNAc-(1->2)-alpha-D-Man-(1->6)]-beta-D-Man-(1->4)-beta-D-GlcNAc-(1->4)-[alpha-L-Fuc-(1->6)]-beta-D-GlcNAc}-L-asparaginyl-[protein]: GENERIC:20290; reactive part an N(4)-{alpha-Neu5Ac-(2->6)-beta-D-Gal-(1->4)-beta-D-GlcNAc-(1->2)-alpha-D-Man-(1->3)-[beta-D-GlcNAc-(1->4)]-[alpha-Neu5Ac-(2->6)-beta-D-Gal-(1->4)-beta-D-GlcNAc-(1->2)-alpha-D-Man-(1->6)]-beta-D-Man-(1->4)-beta-D-GlcNAc-(1->4)-[alpha-L-Fuc-(1->6)]-beta-D-GlcNAc}-L-Asn residue (CHEBI:233504)
- CMP [cytidine 5'-monophosphate(2−)]: CHEBI:60377; formula C9H12N3O8P, charge -2; SMILES Nc1ccn([C@@H]2O[C@H](COP(=O)([O-])[O-])[C@@H](O)[C@H]2O)c(=O)n1
- H(+) [hydron]: CHEBI:15378; formula H, charge 1; SMILES [H+]
Reaction SMILES (left to right): *N[C@@H](CC(=O)N[C@@H]1O[C@H](CO[C@]2([H])O[C@@H](C)[C@@H](O)[C@@H](O)[C@@H]2O)[C@@H](O[C@@H]2O[C@H](CO)[C@@H](O[C@@H]3O[C@H](CO[C@H]4O[C@H](CO)[C@@H](O)[C@H](O)[C@@H]4O[C@@H]4O[C@H](CO)[C@@H](O[C@@H]5O[C@H](CO)[C@H](O)[C@H](O)[C@H]5O)[C@H](O)[C@H]4NC(C)=O)[C@@H](O[C@@H]4O[C@H](CO)[C@@H](O)[C@H](O)[C@H]4NC(C)=O)[C@H](O[C@H]4O[C@H](CO)[C@@H](O)[C@H](O)[C@@H]4O[C@@H]4O[C@H](CO)[C@@H](O[C@@H]5O[C@H](CO[C@]6(C(=O)[O-])C[C@H](O)[C@@H](NC(C)=O)[C@]([H])([C@H](O)[C@H](O)CO)O6)[C@H](O)[C@H](O)[C@H]5O)[C@H](O)[C@H]4NC(C)=O)[C@@H]3O)[C@H](O)[C@H]2NC(C)=O)[C@H](O)[C@H]1NC(C)=O)C(*)=O.[H][C@@]1([C@H](O)[C@H](O)CO)O[C@](OP(=O)([O-])OC[C@H]2O[C@@H](N3C=CC(N)=NC3=O)[C@H](O)[C@@H]2O)(C(=O)[O-])C[C@H](O)[C@H]1NC(C)=O>>*N[C@@H](CC(=O)N[C@@H]1O[C@H](CO[C@]2([H])O[C@@H](C)[C@@H](O)[C@@H](O)[C@@H]2O)[C@@H](O[C@@H]2O[C@H](CO)[C@@H](O[C@@H]3O[C@H](CO[C@H]4O[C@H](CO)[C@@H](O)[C@H](O)[C@@H]4O[C@@H]4O[C@H](CO)[C@@H](O[C@@H]5O[C@H](CO[C@]6(C(=O)[O-])C[C@H](O)[C@@H](NC(C)=O)[C@]([H])([C@H](O)[C@H](O)CO)O6)[C@H](O)[C@H](O)[C@H]5O)[C@H](O)[C@H]4NC(C)=O)[C@@H](O[C@@H]4O[C@H](CO)[C@@H](O)[C@H](O)[C@H]4NC(C)=O)[C@H](O[C@H]4O[C@H](CO)[C@@H](O)[C@H](O)[C@@H]4O[C@@H]4O[C@H](CO)[C@@H](O[C@@H]5O[C@H](CO[C@]6(C(=O)[O-])C[C@H](O)[C@@H](NC(C)=O)[C@]([H])([C@H](O)[C@H](O)CO)O6)[C@H](O)[C@H](O)[C@H]5O)[C@H](O)[C@H]4NC(C)=O)[C@@H]3O)[C@H](O)[C@H]2NC(C)=O)[C@H](O)[C@H]1NC(C)=O)C(*)=O.NC1=NC(=O)N([C@@H]2O[C@H](COP(=O)([O-])[O-])[C@@H](O)[C@H]2O)C=C1.[H+]
Status: approved, chemically balanced.

Enzymes curated in Swiss-Prot (3 proteins, 3 organisms):
- Homo sapiens (Human): ST6GAL1, Beta-galactoside alpha-2,6-sialyltransferase 1 (P15907; physiological direction left-to-right; experimental; PMID:36280670)
- Mus musculus (Mouse): St6gal1, Beta-galactoside alpha-2,6-sialyltransferase 1 (Q64685; physiological direction left-to-right; by similarity)
- Rattus norvegicus (Rat): St6gal1, Beta-galactoside alpha-2,6-sialyltransferase 1 (P13721; physiological direction left-to-right; by similarity)

Literature: PMID:36280670, PMID:37620302, PMID:35393560

These participants make up RHEA:84039: an N(4)-{alpha-Neu5Ac-(2->6)-beta-D-Gal-(1->4)-beta-D-GlcNAc-(1->2)-alpha-D-Man-(1->3)-[beta-D-GlcNAc-(1->4)]-[beta-D-Gal-(1->4)-beta-D-GlcNAc-(1->2)-alpha-D-Man-(1->6)]-beta-D-Man-(1->4)-beta-D-GlcNAc-(1->4)-[alpha-L-Fuc-(1->6)]-beta-D-GlcNAc}-L-asparaginyl-[protein] + CMP-N-acetyl-beta-neuraminate = an N(4)-{alpha-Neu5Ac-(2->6)-beta-D-Gal-(1->4)-beta-D-GlcNAc-(1->2)-alpha-D-Man-(1->3)-[beta-D-GlcNAc-(1->4)]-[alpha-Neu5Ac-(2->6)-beta-D-Gal-(1->4)-beta-D-GlcNAc-(1->2)-alpha-D-Man-(1->6)]-beta-D-Man-(1->4)-beta-D-GlcNAc-(1->4)-[alpha-L-Fuc-(1->6)]-beta-D-GlcNAc}-L-asparaginyl-[protein] + CMP + H(+)
